A compound

## Properties
  Formula: C57H87N7O15
  Exact mass: 1109.6260
  Mol weight: 1110.34

This compound is Plitidepsin.
KEGG compound C16862
Also called: Dehydrodidemnin B; Aplidine; Didemnin A

## Cross-references
  CAS: 137219-37-5
  PubChem: 135626062
  KNApSAcK: C00044529
  PDB-CCD: ZIY[PDBj]
